MNXR119264: reaction in the MetaNetX namespace

Reaction: luteolin 7-O-[(beta-D-glucuronosyl)-(1->2)-(beta-D-glucuronide)] + H2O = luteolin 7-O-beta-D-glucuronide + beta-D-glucuronate
Mass and charge balanced.
Compounds:
- luteolin 7-O-[(beta-D-glucuronosyl)-(1->2)-(beta-D-glucuronide)] (MNXM2129; chebi:77989), C27H23O18, charge -3, SMILES O=C1C=C(C2=CC(O)=C(O)C=C2)OC2=C1C([O-])=CC(O[C@@H]1O[C@H](C(=O)[O-])[C@@H](O)[C@H](O)[C@H]1O[C@@H]1O[C@H](C(=O)[O-])[C@@H](O)[C@H](O)[C@H]1O)=C2
- H2O (WATER; mnx:WATER), H2O, charge 0, SMILES [H]O[H]
- luteolin 7-O-beta-D-glucuronide (MNXM2393; chebi:77671), C21H16O12, charge -2, SMILES O=C1C=C(C2=CC(O)=C(O)C=C2)OC2=C1C([O-])=CC(O[C@@H]1O[C@H](C(=O)[O-])[C@@H](O)[C@H](O)[C@H]1O)=C2
- beta-D-glucuronate (MNXM728682; chebi:85313), C6H9O7, charge -1, SMILES O=C([O-])[C@H]1O[C@@H](O)[C@H](O)[C@@H](O)[C@@H]1O
EC numbers: 3.2.1

The same reaction in each source database:
- MetaCyc RXN-15290: luteolin 7-O-beta-D-diglucuronide + H2O => luteolin 7-O-beta-D-glucuronide + beta-D-glucuronate
- ModelSEED rxn46905: H2O + Luteolin 7-O-beta-D-diglucuronide = Luteolin 7-O-glucuronide + beta-D-Glucuronic acid
